MNXR120237: 3-oxoacyl-[acyl-carrier-protein] reductase

Reaction: a (3R,5Z)-3-hydroxy-tetradec-5-enoyl-[acp] + NADP(+) = a (5Z)-3-oxo-tetradec-5-enoyl-[acp] + H(+) + NADPH
Mass and charge balanced.
Compounds:
- a (3R,5Z)-3-hydroxy-tetradec-5-enoyl-[acp] (MNXM147397; metacycM:3R-5Z-3-hydroxy-tetradec-5-enoyl-ACPs), C28H49N3O10PS*2, charge -1, SMILES [*]N[C@@H](COP(=O)([O-])OCC(C)(C)[C@@H](O)C(=O)NCCC(=O)NCCSC(=O)C[C@H](O)C/C=C\CCCCCCCC)C([*])=O
- NADP(+) (MNXM5; chebi:58349), C21H25N7O17P3, charge -3, SMILES NC(=O)C1=CC=C[N+]([C@@H]2O[C@H](COP(=O)([O-])OP(=O)([O-])OC[C@H]3O[C@@H](N4C=NC5=C4N=CN=C5N)[C@H](OP(=O)([O-])[O-])[C@@H]3O)[C@@H](O)[C@H]2O)=C1
- a (5Z)-3-oxo-tetradec-5-enoyl-[acp] (MNXM147906; metacycM:5Z-3-oxo-tetradec-5-enoyl-ACPs), C28H47N3O10PS*2, charge -1, SMILES [*]N[C@@H](COP(=O)([O-])OCC(C)(C)[C@@H](O)C(=O)NCCC(=O)NCCSC(=O)CC(=O)C/C=C\CCCCCCCC)C([*])=O
- H(+) (MNXM1; mnx:PROTON), H, charge 1, SMILES [H+]
- NADPH (MNXM738702; chebi:57783), C21H26N7O17P3, charge -4, SMILES NC(=O)C1=CN([C@@H]2O[C@H](COP(=O)([O-])OP(=O)([O-])OC[C@H]3O[C@@H](N4C=NC5=C4N=CN=C5N)[C@H](OP(=O)([O-])[O-])[C@@H]3O)[C@@H](O)[C@H]2O)C=CC1
EC numbers: 1.1.1.100 (3-oxoacyl-[acyl-carrier-protein] reductase)

The same reaction in each source database:
- MetaCyc RXN-16616: a (3R,5Z)-3-hydroxy-tetradec-5-enoyl-[acp] + NADP+ <= a (5Z)-3-oxo-tetradec-5-enoyl-[acp] + NADPH + H+
- ModelSEED rxn46955: NADP + 2 H+ + 3R-5Z-3-hydroxy-tetradec-5-enoyl-ACPs = NADPH + 5Z-3-oxo-tetradec-5-enoyl-ACPs
